40S ribosomal subunit, cytoplasmic
Homo sapiens, CORUM

Since the authors did not specify RPS4Y, we used isoform RPS4Y1

Synonyms: small ribosomal subunit, cytoplasmic
Functions: cytoplasm; translation
Purification: inferred by author
Reference: PMID 14681386

Subunits (33):
- FAU (FAU ubiquitin like and ribosomal protein S30 fusion): Ubiquitin-like FUBI-ribosomal protein eS30 fusion protein
- RPS10 (ribosomal protein S10): Small ribosomal subunit protein eS10
- RPS11 (ribosomal protein S11): Small ribosomal subunit protein uS17
- RPS12 (ribosomal protein S12): Small ribosomal subunit protein eS12
- RPS13 (ribosomal protein S13): Small ribosomal subunit protein uS15
- RPS14 (ribosomal protein S14): Small ribosomal subunit protein uS11
- RPS15 (ribosomal protein S15): Small ribosomal subunit protein uS19
- RPS15A (ribosomal protein S15a): Small ribosomal subunit protein uS8
- RPS16 (ribosomal protein S16): Small ribosomal subunit protein uS9
- RPS17 (ribosomal protein S17): Small ribosomal subunit protein eS17
- RPS18 (ribosomal protein S18): Small ribosomal subunit protein uS13
- RPS19 (ribosomal protein S19): Small ribosomal subunit protein eS19
- RPS2 (ribosomal protein S2): Small ribosomal subunit protein uS5
- RPS20 (ribosomal protein S20): Small ribosomal subunit protein uS10
- RPS21 (ribosomal protein S21): Small ribosomal subunit protein eS21
- RPS23 (ribosomal protein S23): Small ribosomal subunit protein uS12
- RPS24 (ribosomal protein S24): Small ribosomal subunit protein eS24
- RPS25 (ribosomal protein S25): Small ribosomal subunit protein eS25
- RPS26 (ribosomal protein S26): Small ribosomal subunit protein eS26
- RPS27 (ribosomal protein S27): Small ribosomal subunit protein eS27
- RPS27A (ribosomal protein S27a): Ubiquitin-ribosomal protein eS31 fusion protein
- RPS28 (ribosomal protein S28): Small ribosomal subunit protein eS28
- RPS29 (ribosomal protein S29): Small ribosomal subunit protein uS14
- RPS3 (ribosomal protein S3): Small ribosomal subunit protein uS3
- RPS3A (ribosomal protein S3A): Small ribosomal subunit protein eS1
- RPS4X (ribosomal protein S4 X-linked): Small ribosomal subunit protein eS4, X isoform
- RPS4Y1 (ribosomal protein S4 Y-linked 1): Small ribosomal subunit protein eS4, Y isoform 1
- RPS5 (ribosomal protein S5): Small ribosomal subunit protein uS7
- RPS6 (ribosomal protein S6): Small ribosomal subunit protein eS6
- RPS7 (ribosomal protein S7): Small ribosomal subunit protein eS7
- RPS8 (ribosomal protein S8): Small ribosomal subunit protein eS8
- RPS9 (ribosomal protein S9): Small ribosomal subunit protein uS4
- RPSA (ribosomal protein SA): Small ribosomal subunit protein uS2
